HTH-type transcriptional regulator MalT (gene MALT, UniProt Q5PM00, HMDBP14637); also called ATP-dependent transcriptional activator MalT

Organism: Salmonella enterica subsp. enterica serovar Paratyphi A str. ATCC 9150
Specific function: Positively regulates the transcription of the maltose regulon whose gene products are responsible for uptake and catabolism of malto-oligosaccharides. Specifically binds to the promoter region of its target genes, recognizing a short DNA motif called the MalT box.
Domains: GerE (PF00196), TPR_MalT (PF17874)

Gene Ontology:
Biological process: carbohydrate metabolic process; positive regulation of transcription, DNA-dependent; positive regulation of carbohydrate metabolic process
Molecular function: ATP binding; DNA binding; sequence-specific DNA binding transcription factor activity

References:
PMID 15531882